SynGO synapse annotation of Rpl37
Organism: Mus musculus
Type: Gene Ontology causal activity model
Rationale: 18/5/2018 Pim rule: NAS_CPLX_1 rationale: Ribosomes are present in the axonal compartment (Fig.1, RL22 used as marker protein using the RiboTag mouse line; electron and fluorescence microscopy) and protein translation is shown to occur in this compartment (PMID:27321671). RL37 is a generally accepted constituent of the ribosome. No functions of RL37 are known independent from the ribosomal complex. Inference to term "ribosome (GO:0005840)" part_of "presynapse (GO:0098793)" is trivial. C_ref CC: SynGO ID #1681 ("presynaptic ribosome") P_inf CC: SynGO ID #630 Complex membership: RL37 protein is a fixed member of the 60S ribosomal subunit complex. - Shown in crystal structure (PMID:28138070, see Fig.1, name: eL37) - GO annotations to "structural constituent of ribosome (GO:0003735)" (ISO and IEA). Experimental description: Briefly adult mouse brains (2-16 months, 20 animals, 10 g wet weight) were homogenized ... p. 915

Annotated activities:
1. activity of Rpl37 [author statement without traceable support: PMID 16452087]
   occurs in: ribosome (part of presynapse) [PMID 16452087]

Gene products: Rpl37